# TPP regulon

Organism: Thermus thermophilus HB27
Source: RegPrecise 3
Regulator type: RNA regulatory element
Size: 9 genes in 2 operons
Method: comparative genomics reconstruction; positions are relative to the first gene's start codon

Regulated operons:
Operon thiB-thiP
  Element: AGGCCGTCACCGGGG... at -117 (score 66.7)
  thiB (TTC1456): Thiamin ABC transporter, substrate-binding component
  thiP (TTC1455): Thiamin ABC transporter, permease protein
Operon thiE-thiS-thiG-thiO-thiC-niaP-thiD
  Element: GGGCAGGCTAGGGGT... at -179 (score 78.3)
  thiE (TTC0315): Thiamin-phosphate pyrophosphorylase (EC 2.5.1.3)
  thiS (TTC0316): Sulfur carrier protein ThiS
  thiG (TTC0317): Thiazole biosynthesis protein ThiG
  thiO (TTC0318): Glycine oxidase ThiO (EC 1.4.3.19)
  thiC (TTC0319): Thiamin biosynthesis protein ThiC
  niaP (TTC0320): Thiamin transporter, NiaP family
  thiD (TTC0321): Phosphomethylpyrimidine kinase (EC 2.7.4.7)

Biological process: Thiamine biosynthesis
Effector: Thiamine pyrophosphate
Regulator family: RF00059
Regulog: TPP - Deinococcus-Thermus
